MNXR132813: beta-lactamase

Reaction: 6-beta-Hydroxymethylpenicillanate (MNXM166627) + H2O (WATER) = Substituted beta-amino acid (MNXM740674)
Not balanced or not checked.
EC numbers: 3.5.2.6 (beta-lactamase)

The same reaction in each source database:
- SABIO-RK 6607: H2O + 6-beta-Hydroxymethylpenicillanate = Substituted beta-amino acid
